A compound

Properties
Formula: C15H16O3
Exact mass: 244.1099
Mol weight: 244.28

Reactions
Bisphenol A + NADH + H+ + Oxygen <=> this compound + NAD+ + H2O (R06883, EC 1.14.-.-)
this compound <=> 4,4'-Dihydroxy-alpha-methylstilbene + H2O (R06885, EC 4.2.1.-)

Pathways
Bisphenol degradation (map00363)
Metabolic pathways (map01100)
Microbial metabolism in diverse environments (map01120)

This compound is 1,2-Bis(4-hydroxyphenyl)-2-propanol.
KEGG compound C13629

Cross-references
CAS: 154928-56-0
PubChem: 586246
NIKKAJI: J1.608.543J
